# References for The Bis-Triazolyl Diguanosine Derivative Channel-forming (TDG) Family (TC 1.D.62)

Kumar, Y.P., R.N. Das, O.M. Schütte, C. Steinem, and J. Dash. (2016). Bis-triazolyl diguanosine derivatives as synthetic transmembrane ion channels. Nat Protoc 11: 1039-1056.